References for The Nedd4-Family Interacting Protein-2 (Nedd4) Family (TC 8.A.30)

Abe, F. and H. Iida. (2003). Pressure-induced differential regulation of the two tryptophan permeases Tat1 and Tat2 by ubiquitin ligase Rsp5 and its binding proteins, Bul1 and Bul2. Mol. Cell Biol. 23: 7566-7584.
Hettema, E.H., J. Valdez-Taubas, and H.R. Pelham. (2004). Bsd2 binds the ubiquitin ligase Rsp5 and mediates the ubiquitination of transmembrane proteins. EMBO. J. 23: 1279-1288.
Konstas, A.A., L.M. Shearwin-Whyatt, A.B. Fotia, B. Degger, D. Riccardi, D.I. Cook, C. Korbmacher, and S. Kumar. (2002). Regulation of the epithelial sodium channel by N4WBP5A, a novel Nedd4/Nedd4-2-interacting protein. J. Biol. Chem. 277: 29406-29416.
Liu, X.F. and V.C. Culotta. (1999). Post-translation control of Nramp metal transport in yeast. Role of metal ions and the BSD2 gene. J. Biol. Chem. 274: 4863-4868.
Liu, X.F., F. Supek, N. Nelson, and V.C. Culotta. (1997). Negative control of heavy metal uptake by the Saccharomyces cerevisiae BSD2 gene. J. Biol. Chem. 272: 11763-11769.
Pizzirusso, M. and A. Chang. (2004). Ubiquitin-mediated targeting of a mutant plasma membrane ATPase, Pma1-7, to the endosomal/vacuolar system in yeast. Mol. Biol. Cell 15: 2401-2409.
Safi, F., A. Shteiman-Kotler, Y. Zhong, K.G. Iliadi, G.L. Boulianne, and D. Rotin. (2016). Drosophila Nedd4-long reduces Amphiphysin levels in muscles and leads to impaired T-tubule formation. Mol. Biol. Cell 27: 907-918.
Sakata, T., H. Sakaguchi, L. Tsuda, A. Higashitani, T. Aigaki, K. Matsuno, and S. Hayashi. (2004). Drosophila Nedd4 regulates endocytosis of notch and suppresses its ligand-independent activation. Curr. Biol. 14: 2228-2236.
Schuetz, F., S. Kumar, P. Poronnik, and D.J. Adams. (2008). Regulation of the voltage-gated K+ channels KCNQ2/3 and KCNQ3/5 by serum- and glucocorticoid-regulated kinase-1. Am. J. Physiol. Cell Physiol. 295: C73-80.
Stimpson, H.E., M.J. Lewis, and H.R. Pelham. (2006). Transferrin receptor-like proteins control the degradation of a yeast metal transporter. EMBO. J. 25: 662-672.
Techau, M.E., J. Valdez-Taubas, J.F. Popoff, R. Francis, M. Seaman, and J.M. Blackwell. (2007). Evolution of differences in transport function in Slc11a family members. J. Biol. Chem. 282: 35646-35656.
Wasserman, S.S., A. Shteiman-Kotler, K. Harris, K.G. Iliadi, A. Persaud, Y. Zhong, Y. Zhang, X. Fang, G.L. Boulianne, B. Stewart, and D. Rotin. (2019). Regulation of SH3PX1 by dNedd4-long at the neuromuscular junction. J. Biol. Chem. 294: 1739-1752.
Zhou R., S.V. Patel, P.M. Snyder. (2007). Nedd4-2 catalyzes ubiquitination and degradation of cell surface ENaC. J. Biol. Chem. 282: 20207-20212.
Zhu, L., R. Sardana, D.K. Jin, and S.D. Emr. (2020). Calcineurin-dependent regulation of endocytosis by a plasma membrane ubiquitin ligase adaptor, Rcr1. J. Cell Biol. 219:.